ABCC5 (Homo sapiens): relations recorded in Comparative Toxicogenomics Database
Pathway Commons computed the links between genes from records about chemicals. Many just mean that two genes share a chemical or a treatment in the cited papers.

ABCC5 catalyses a step that follows the step catalysed by ABCC4 [PMID 15456083, 18364470, 18535159]; ALB [PMID 16642209, 23978416]; CD44 [PMID 23978416]; CYP2A6 [PMID 11376561, 15897250, 18212800]; FSHB [PMID 21520325, 23978416]; HAS2 [PMID 11318944, 23978416]; IFNA1 [PMID 15897250, 16568373]; IFNA13 [PMID 15897250, 16568373]; IFNG [PMID 15897250, 16568373]; IL1B [PMID 11318944, 23978416]; RAD50 [PMID 21520325, 23978416]; SMAD2 [PMID 23978416]; SMAD3 [PMID 23978416]; TLR4 [PMID 23978416, 31226360]; TNFSF10 [PMID 11750847, 15897250].
ABCC5 has its expression controlled by INS [PMID 28628672]; PIK3CA [PMID 20453058].
ABCC5 is affected by (-)-epigallocatechin 3-gallate [PMID 22079256]; (S)-naringenin [PMID 16156793]; 17beta-estradiol [PMID 15072547, 19619570, 21185374, 31614463, 32145629]; 17beta-hydroxy-5alpha-androstan-3-one [PMID 17003774]; 2,3,7,8-tetrachlorodibenzodioxine [PMID 15833929, 19619570]; 2-methylcholine [PMID 21179406]; 3-isobutyl-1-methyl-7H-xanthine [PMID 28628672]; 4,4'-sulfonyldiphenol [PMID 28628672]; 5-Nitro-2-(3-phenylpropylamino)benzoic acid [PMID 15897250]; 5-aza-2'-deoxycytidine [PMID 19151715]; Arsenic Trioxide [PMID 20458559]; CGP 52608 [PMID 28238834]; Docetaxel [PMID 19944135]; Enterolactone [PMID 19167446]; FR900359 [PMID 37730182]; Indeno[1,2,3-cd]pyrene [PMID 32251684]; LY294002 [PMID 23994249]; MK 571 [PMID 16156793]; N(alpha)-methyl-L-tryptophan [PMID 31054353]; Resveratrol [PMID 16156793]; U0126 [PMID 23994249]; Vincristine [PMID 19944135]; acetylsalicylic acid [PMID 21900887]; afimoxifene [PMID 15072547, 21233418]; aristolochic acid A [PMID 33212167].
ABCC5 is affected by azoxystrobin [PMID 33512557]; benzbromarone [PMID 31348918]; benzo[a]pyrene [PMID 21871943, 22228805, 27901495]; benzo[e]pyrene [PMID 30157460]; bisphenol A [PMID 29275510, 30816183, 32156529, 32387340, 34947998, 36232920]; celecoxib [PMID 18690847]; chromium(6+) [PMID 30690063]; chrysin [PMID 23994249]; cisplatin [PMID 27392435]; coumarin [PMID 35688186]; coumestrol [PMID 19167446]; crotonaldehyde [PMID 20471460]; curcumin [PMID 23978416]; cycloheximide [PMID 15072547]; daidzein [PMID 16156793]; deguelin [PMID 33512557]; dexamethasone [PMID 28628672]; dicrotophos [PMID 28302478]; dioxygen [PMID 25536518]; estrogen [PMID 21233418]; ethyl methanesulfonate [PMID 23649840]; formaldehyde [PMID 23649840]; fulvestrant [PMID 15072547]; genistein [PMID 21048042, 26865667]; hesperetin [PMID 16156793].
ABCC5 is affected by hexadecanoic acid [PMID 28073184]; hydrogen peroxide [PMID 21179406]; indometacin [PMID 28628672]; methapyrilene [PMID 30157460]; methotrexate [PMID 23897011]; paclitaxel [PMID 20737486]; paracetamol [PMID 17562736, 17627974, 25458485]; perfluorooctane-1-sulfonic acid [PMID 32790152]; perfluorooctanoic acid [PMID 32790152, 37302725]; picene [PMID 32251684]; picoxystrobin [PMID 33512557]; potassium chromate [PMID 22079256, 22714537]; probenecid [PMID 15897250]; quercetin [PMID 16156793]; ribonucleotide; rifampicin [PMID 19041851]; rotenone [PMID 33512557]; silibinin [PMID 16156793]; sunitinib [PMID 31533062]; urethane [PMID 28818685]; valproic acid [PMID 17292431, 23179753, 25979313, 32437819]; xanthohumol [PMID 23978416]; zidovudine [PMID 15456083, 24292225]; zoledronic acid [PMID 24714768].
ABCC5 is in a complex with RORA.